Caption: Compounds interfering with sterol metabolism. The pathway is adapted from . The biosynthesis of isopentenyl pyrophosphate (Isopentenyl-PP) and farnesyl pyrophosphate (Farnesyl-PP), which is common to all isoprenoids, is initiated by the reduction of HMG-CoA into mevalonate. Epoxysqualene is the last noncyclic intermediate in the pathway. The molecular diversity of sterols is then generated downstream of cycloartenol and involves cytochrome P450 cyclooxygenases. The connection with FA and TAG biosynthesis occurs at the level of acetyl-CoA. Sterol and TAG appear as competing sinks for carbon. FA synthesis is an iterative process adding two carbons (2C) per iteration, producing FAs of 16 or 18 carbons. FAs can be elongated further in the cytosol and are used for the biosynthesis of polar and storage glycerolipids, including TAG. Inhibitors are shown in red at the level of their primary enzymatic targets. ?, Putative inhibitors in the downstream part of sterol metabolism acting on cytochrome P450 enzymes; *, the Ro48-8071 effect was described previously by . Fluorescence imaging of treated wild-type cells highlights chlorophyll fluorescence (440/680 nm), allowing the detection of chloroplasts (Chl) and Nile Red staining (530/580 nm) of oil droplets enriched in TAG. Bars = 5 µm.
Paper: Screening for Biologically Annotated Drugs That Trigger Triacylglycerol Accumulation in the Diatom Phaeodactylum. Melissa Conte, et al. Plant Physiol. 2018 Jun;177(2):532-552. PMC6001342, Figure 5
Pathway figure: Compounds interfering with sterol metabolism
